Organisms with evidence: Glycine max, Arabidopsis thaliana
Source: PlantCyc 17.0

Reactions in order:
1. methylglyoxal + glutathione => (R)-S-lactoylglutathione (EC 4.4.1.5)
   no enzyme is linked to this step in the database
2. (R)-S-lactoylglutathione + H2O => H+ + glutathione + (R)-lactate (EC 3.1.2.6)
   enzyme: hydroxyacylglutathione hydrolase [Arabidopsis thaliana], encoded by GLX2-1 (AT2G43430); evidence: PMID 9349270. Note: The protein was recombinantly over-expressed in E. coli, purified and assayed. The recombinant protein was shown to possess hydroxyacylglutathione hydrolase activity using (R)-S-lactoylglutathione as substrates.
   enzyme: hydroxyacylglutathione hydrolase [Arabidopsis thaliana], encoded by GLX2-5 (AT2G31350); evidence: PMID 16227621. Note: The protein was recombinantly over-expressed in E. coli, purified and assayed. The recombinant protein was shown to possess hydroxyacylglutathione hydrolase activity using seven related thioesters of glutathione including (R)-S-lactoylglutathione as substrates. Although the crystalized protein was shown to form a homodimer, the soluble protein appears to be monomeric.
   enzyme: hydroxyacylglutathione hydrolase [Arabidopsis thaliana], encoded by GLX2-2 (AT3G10850); evidence: PMID 9065762, 9349270. Note: The protein was recombinantly over-expressed in E. coli, purified and assayed [PMID 9065762, 9349270]. The recombinant protein was shown to possess hydroxyacylglutathione hydrolase activity using both (R)-S-lactoylglutathione and S-D-mandeloylglutathione as substrates.
3. an electron-transfer quinone + (R)-lactate [in] => an electron-transfer quinol + pyruvate [in] (EC 1.1.5.12)
   no enzyme is linked to this step in the database

Genes (3): GLX2-1, GLX2-5, GLX2-2

Pathway name: methylglyoxal degradation I

Identifier: PWY-5386
Pathway class: Methylglyoxal Detoxification
References: PMID 10666306, 18533364, 16227621, 9349270

Summary:
General Information: The glyoxalase system consists of two enzymes, lactoylglutathione lyase (glyoxalase I, EC 4.4.1.5) and hydroxyacylglutathione hydrolase (glyoxalase II, EC 3.1.2.6) that act coordinately to convert a variety of α-keto aldehydes into hydroxyacids in the presence of glutathione. Glyoxalase I, a Zn(II) or Ni(II) metalloprotein, is capable of forming (2-hydroxyacyl)-glutathione from a variety of α-ketoaldehydes in the presence of glutathione. These glutathione thiolesters are then hydrolyzed by glyoxalase II to form free hydroxyacids and simultaneously regenerate glutathione. The glyoxalase system has been found in all organisms studied to date; however, its exact role in the cell has still not been clearly defined. Although glyoxalase I and II can utilize a number of 2-oxoaldehydes, the primary physiological substrate of the glyoxalase system appears to be methylglyoxal (MG), a cytotoxic compound formed primarily as a byproduct of carbohydrate and lipid metabolism [PMID 2021650, 7213621, 8805566]. MG is both mutagenic and cytotoxic: it reacts with DNA to form modified guanylate residues and interstrand crosslinks; MG also reacts with proteins to form glycosylamine derivatives of arginine and lysine and hemithioacetals with cysteines. Therefore it has been postulated that one of the main roles of the glyoxalase system is the glutathione-based detoxification of MG.
